# Traditional Chinese Medicine in Japan
KEGG BRITE hierarchy br08304

## Formulas
Diaphoretic formulas
  Diaphoretic dformulas pungent in flavor and warm in property
    D07042  Maoto
    D06698  Kakkonto extract; Kakkonto
    D06928  Kakkontokasenkyushin'i
    D06947  Keishito
    D06940  Keishikakakkonto
    D06953  Keimakakuhanto
    D06987 *Shoseiryuto
    D09120  Shoseiryutokasekko
    D07000  Senkyuchachosan
    D09091  Seijokentsuto; Kufushokutsuto
    D07052  Rikkosan
  Diaphoretic dformulas pungent in flavor and cool in property
    D09065 *Kyoseihatekigan
    D09068  Kufugedokusan; Kufugedokuto
    D06990  Shomakakkonto
    D06989 *Shofusan
    D06921  Eppikajutsuto
Purgative formulas
  Purgative formulas
    D06967  San'oshashinto; San'osan
    D07006  Daijokito
    D09119  Shojokito
    D07011  Choijokito
    D07017 *Tokakujokito
    D07002 *Daiobotampito
    D06757  Daiokanzoto extract; Daiokanzoto
    D06942  Keishikashakuyakudaioto
    D07046  Mashiningan
    D06983  Junchoto
    D09050  Oshosan; Kyuosan
    D07016 *Tsudosan
Formulas for clearing heat
  Formulas for clearing heat
    D09073  Byakkoto
    D07035 *Byakkokaninjinto
    D09074  Byakkokakeishito
    D06985  Shosaikoto
    D07004  Daisaikoto
    D07005  Daisaikotokyodaio
    D06964  Saikokeishito
    D09055  Kakkon'oren'ogonto
    D06996 *Seijobofuto
    D06992  Shin'iseihaito
    D06700 *Kamishoyosan extract; Kamishoyosan
    D09059 *Kamishoyosangoshimotsuto
    D06973  Shigyakusan
    D06965  Saikoseikanto
    D07053  Ryutanshakanto
    D06917  Inchinkoto
    D06975  Shishihakuhito
    D06924  Orengedokuto
    D06969  Sammotsuogonto
    D09058 *Kamigedokuto
    D06959  Gorinsan
    D09080  Tokibaimokujinganryo
    D07008  Chikujountanto
    D06989 *Shofusan
    D06998  Seishinrenshiin
    D06932  Kikyousekko
Formulas for stomach
  Antidiarrheal formulas
    D07033  Hangeshashinto
    D09062  Kanzoshashinto
    D09113  Shokyoshashinto
    D06925  Orento
    D06923  Ogonto
    D07051  Rikkunshito
    D09101  Kosharikkunshito
    D09105  Saishakurikkunshito
    D09052  Kashokuyohito
    D06952  Keihito
    D07027 *Ninjinto; Richugan
    D09039  Ifuto
    D06916  Ireito
    D06997  Seishoekkito
    D06960 *Goreisan
  Antiemetic formulas
    D06988 *Shohangekabukuryoto
    D07025 *Nichinto
    D07036 *Bukuryoin
    D09071  Bukuryoinkahange
    D07037  Bukuryoingohangekobokuto
    D09102  Kobokushokyohangeninjinkanzoto
    D09061  Kankyoninjinhangegan
    D09085  Daihangeto
    D09097  Kenchuto
    D09116  Bukuryukanto
  Formulas for calming stomachache
    D06915  Anchusan
    D07034  Hangebyakujutsutemmato
    D06958 *Goshuyuto
    D09047  En'nenhangeto
Formulas for warming the interior
  Formulas for warming the interior
    D07027 *Ninjinto; Richugan
    D06948  Keishininjinto
    D07038  Bushininjinto; Bushirichoto
    D06995  Shimbuto
    D07043 *Maobushisaishinto
    D06944 *Keishikajutsubuto
    D09199  Shigyakuto
    D09081  Tokishigyakuto
    D07020  Tokishigyakukagoshuyushokyoto
    D06958 *Goshuyuto
    D07055 *Ryokyojutsukanto
    D06963  Saikokeishikankyoto
    D07003  Daikenchuto
    D07023  Tokito
    D07022  Tokishakuyakusankabushi; Tokishakuyakukabushi
    D07026  Nyoshinsan
Formulas for replenishing Ying
  Formulas for replenishing Ying
    D06920  Unseiin
    D06970  Jiinkokato
    D06971 *Jiinshihoto
    D09051  Oren'akyoto
    D06978  Shakanzoto
    D07035 *Byakkokaninjinto
    D07030 *Bakumondoto
    D07056  Rokumigan; Rokumijiogan
Formulas for Qi
  Formulas for replenishing Qi
    D06789  Hochuekkito extract; Hochuekkito
    D07031  Hachimijiogan; Hachimigan
    D06957  Goshajinkigan
    D06984  Shokenchuto
    D06922  Ogikenchuto
    D09063  Kigikenchuto
    D09046  Hokikenchuto
    D06939 *Keishikaogito
    D09070  Keishikashakuyakushokyoninjinto
    D07028  Ninjinyoeito
    D09094  Jinreibyakujutsusan
    D06974  Shikunshito
    D09069  Keikangan
  Formulas for regulating Qi
    D09083  Chokoshiteito
    D09109  Shiteito
    D09087 *Soshikokito
    D06954  Kososan
    D07032 *Hangekobokuto
    D09042  Untanto
    D09057  Kamiuntanto
    D09049 *Bunshoto
    D09108 *Jippiin; Jippito
  Sedative formulas
    D06945  Keishikaryukotsuboreito
    D06962  Saikokaryukotsuboreito
    D09040 *Ryokeikansoto
    D06802  Ryokeijutsukanto extract; Ryokeijutsukanto
    D06968  Sansoninto
    D07012  Chotosan
    D06931  Kambakutaisoto
    D07049  Yokukansan
    D07050  Yokukansankachimpihange
    D06700 *Kamishoyosan extract; Kamishoyosan
    D09059 *Kamishoyosangoshimotsuto
    D09117  Shoyosan
    D09075  Hachimishoyosan
    D06976  Shichimotsukokato
Formulas for blood
  Formulas for replenishing blood
    D06977  Shimotsuto
    D07021  Tokishakuyakusan
    D07019  Tokikenchuto
    D09082  Tokisan
    D07018  Tokiinshi
    D06935  Kyukikyogaito
    D06936  Kyukichoketsuin
    D09064  Kyukichoketsuindaiichikagen
    D06981  Juzentaihoto
    D06934  Kihito
    D06929  Kamikihito
    D06919  Unkeito
  Formulas for removing blood stasis
    D06949  Keishibukuryogan
    D06950  Keishibukuryogankayokuinin; Keishibukuryoganyokuinin
    D07017 *Tokakujokito
    D07002 *Daiobotampito
    D09090  Sesshoin
    D09098  Kojito
    D09056  Kakkonkokato
    D07009  Jidabokuippo
    D09103  Goshitsusan
    D09104  Gomotsugedokusan
    D09107  Jiketsujunchoto
    D09089  Senkinkeimeisan
    D07016 *Tsudosan
Formulas for dampness
  Diuretic formulas
    D06960 *Goreisan
    D06991  Shireito
    D06729  Saireito extract; Saireito
    D06918  Inchingoreisan
    D07055 *Ryokyojutsukanto
    D06802 *Ryokeijutsukanto extract; Ryokeijutsukanto
    D07014  Choreito
    D07015  Choreitogoshimotsuto
    D06988 *Shohangekabukuryoto
    D07025 *Nichinto
    D07036 *Bukuryoin
    D09053  Bukuryotakushato
    D09048  Boibukuryoto
    D07047  Mokuboito
    D07040 *Boiogito
    D06939 *Keishikaogito
    D06987 *Shoseiryuto
    D09049 *Bunshoto
    D09108 *Jippiin; Jippito
    D09096  Keimeisankabukuryo
    D06937  Kumibinroto
  Formulas for resolving dampness
    D07039  Heiisan
    D09060  Kamiheiisan
    D09099  Koshaheiisan
    D09100  Koshayoito
    D09054  Kakkoshokisan
    D09072  Fukankinshokisan
    D09088  Senshibyakujutsusan
  Antirheumatic formulas
    D09079  Dokkatsukakkonto
    D09078  Dokkatsuto
    D07045  Makyoyokukanto
    D07048  Yokuininto
    D07024  Nijutsuto
    D06927  Kakkontokajutsubuto
    D06944 *Keishikajutsubuto
    D06946  Keishikaryojutsubuto
    D07040 *Boiogito
    D07001  Sokeikakketsuto
    D09092  Seishitsukatanto
    D07007  Daibofuto
    D06951  Keishakuchimoto
  Cough suppressant and expectorant formulas
    D07044  Makyokansekito
    D06955  Gokoto
    D06961  Saikanto
    D06966  Saibokuto
    D06994  Shimpito
    D06999  Seihaito
    D07030 *Bakumondoto
    D09065 *Kyoseihatekigan
    D07032 *Hangekobokuto
    D09087 *Soshikokito
    D06987 *Shoseiryuto
    D09121  Shoseiryutogomakyokansekito
    D09066  Kyososan
    D06993  Jinsoin
    D09044  Hohaito
    D06930 *Kanzoto
    D06941  Keishikakobokukyoninto
    D06971 *Jiinshihoto
    D07043 *Maobushisaishinto
    D07054  Ryokankyomishingeninto
Formulas for pus discharge
  Formulas for pus discharge
    D07029  Hainosankyuto
    D09077  Hainosan
    D09076  Hainoto
    D06938  Keigairengyoto
    D07041  Bofutsushosan
    D07010  Jizusoippo
    D06982  Jumihaidokuto
    D09095  Keibohaidokusan
    D06996 *Seijobofuto
    D06986  Shosaikotokakikyosekko
    D07002 *Daiobotampito
    D06933  Kikyoto
    D07013  Choyoto
Formulas for expelling parasites
  Anthelmintic formulas
    D09110  Shakosaito; Sammishakosaito
    D09093  Seikiankaito
    D09118  Shobaito
Formulas for external use
  Formulas for external use
    D09106  Satotsuko
    D06972  Shiunkou
    D09111  Jashoshito
    D09112  Jogan'ippo
    D09084  Chuoko
    D09043  Yohakusan
    D09067  Kujinto
Other formulas
  Formulas for hemorrhoid treatment
    D06926  Otsujito
    D09115  Jingyokyokatsuto
    D09114  Jingyobofuto
    D09058 *Kamigedokuto
  Formulas for relieving strains and pains
    D06979  Shakuyakukanzoto
    D06980  Shakuyakukanzobushito
    D06943  Keishikashakuyakuto
    D06930 *Kanzoto
  Formulas for treating back and stomach pains
    D06956  Goshakusan

## Crude Drugs
Diaphoretic drugs
  Diaphoretic drugs pungent in flavor and warm in property
    D06712  Cinnamon bark; Powdered cinnamon bark; Cinnamon bark
    D06791  Ephedra herb; Ephedrae Herba
    D06728  Asiasarum root; Asiasarum root
    D06744 *Ginger; Powdered ginger; Ginger
    D06746  Magnolia flower
    D06755  Perilla herb; Perilla herb
    D06787  Saposhnikovia root; Fangfeng
    D06711  Schizonepeta spike; Schizonepeta spike
    D06707  Notopterygium rhizome
    D06779  Angelica dahurica root; Angelica dahuricae radix
    D09297  Ligusticum root and rhizome
    E00347  Allium leaf sheath
  Diaphoretic drugs pungent in flavor and cool in property
    D05431 *Peppermint; Peppermint
    D06745  Cimicifuga rhizome; Cimicifuga rhizome
    D06704  Chrysanthemum flower
    D06723  Burdock fruit
    D06693  Pueraria root; Pueraria root
    D09191  Vitex fruit
    D06906  Cicadae periostracum; Cicada slough; Zentai
Purgative drugs
  Purgative drugs
    D06756  Rhubarb; Powdered rhubarb; Rhubarb
    D06793  Hemp fruit
    D06715  Pharbitis seed; Pharbitis seed
Drugs for clearing heat
  Drugs for clearing heat
    D01728  Gypsum; Calcium sulfate; Gypsum fibrosum
    D06761  Anemarrhena rhizome; Anemarrhera rhizome
    D06731 *Gardenia fruit; Powdered gardenia fruit; Gerenia fruit
    D06727  Bupleurum root; Bupleurum root
    D00092 *Coptis rhizome; Powdered coptis rhizome; Coptis rhizome
    D06688 *Scutellaria root; Powdered scutellaria root; Scutellaria root
    D06689 *Phellodendron bark; Powdered phellodendron bark; Phellodendron bark
    D06710 *Sophora root; Powdered sophora root; Sophora root
    D06800  Japanese gentian; Powdered japanese gentian; Gentianae scabrae radix
    D04674 *Forsythia fruit; Forsythia fruit
    D09140  Lonicera flower; Honeysuckle flower
    D06742 *Houttuynia herb; Houttuynia harb
    D06773  Lonicera leaf and stem
    D06730  Smilax rhizome; Powdered smilax rhizome; Smilax rhizome
    D09127  Scrophularia root; Ningpo figwort root
    D06737  Lycium bark
    D04705 *Lithospermum root; Lithospermum root
    D06691  Prunella spike; Prunella spike
    D06714  Cassia seed; Cassia seed
Stomachic and antidiarrheal drugs
  Stomachic and antidiarrheal drugs
    D06904  Crataegi fructus; Hawthorn fruit; Haw; Sanzashi
    E00279  Medicated leaven
    E00255  Hordei fructus germinatus; Germinated barley; Bakuga
    D06813 *Dolichos seed
    D09185 *Myrica
    D06688 *Scutellaria root; Powdered scutellaria root; Scutellaria root
    D06689 *Phellodendron bark; Powdered phellodendron bark; Phellodendron bark
    D00092 *Coptis rhizome; Powdered coptis rhizome; Coptis rhizome
    D06772 *Ginseng; Powdered ginseng; Ginseng
    D06744 *Ginger; Powdered ginger; Ginger
    E00549 *Loess
    D06758 *Jujube; Jujube
    D04365 *Glycyrrhiza; Licorice; Powdered glycyrrhiza; Glycyrrhiza
Drugs for warming the interior
  Drugs for warming the interior
    D06784  Processed aconite root; Processed aconite root (fibrous root); Powdered processed aconite root; Powdered processed aconite root (fibrous root)
    D06702  Processed ginger
    D06733  Zanthoxylum fruit; Powdered zanthoxylum fruit; Zanthoxylum fruit
    D00173  Evodia fruit; Limonin; Evodia fruit
    D06801  Alpinia offcinarum rhizome
    D06683  Fennel; Powdered fennel; Fennel
    D03570  Clove; Powdered clove; Clove
Drugs for replenishing Ying
  Drugs for replenishing Ying
    E00251  Oryzae semen; Rice; Kobei
    D06775 *Ophiopogon tuber; Ophiopogonis tuber
    D06766  Asparagus tuber
    D06911 *Lilii bulbus; Lily bulb; Byakugo
    D09520  Amyda carapace
    D06736 *Rehmannia root; Rehmannia root
    D06892 *Asini corii collas; Ass-hide glue; Donkey-hide glue; Akyo; Gelatin
    D06810  Polygonatum rhizome
    D06709  Lycium fruit
Drugs for Qi
  Drugs for replenishing Qi
    D06772 *Ginseng; Powdered ginseng; Ginseng
    D06687 *Astragalus root; Astragali radix
    D06735  Dioscorea rhizome; Powdered dioscorea rhizome; Dioscorea rhizome
    D06758 *Jujube; Jujube
    D04365 *Glycyrrhiza; Licorice; Powdered glycyrrhiza; Glycyrrhiza
    E00250  Saccharum granorum; Malt extract; Koi
    D06732  Cornus fruit; Sanshuyu
    D06776  Honey; Honey, purified; Honey
    D06803  Nelumbo seed
    D06740 *Cnidium monnieri fruit
    D06808  Epimedium herb
    D06770  Eucommia bark
    D06796  Bitter cardamon; Alpiniae fructus
  Drugs for regulating Qi
    D06706 *Immature orange; Kijitsu
    D06764 *Citrus unshiu peel; Citrus unshiu peel
    D06795  Saussurea root; Saussureae radix
    D06719  Cyperus rhizome; Powdered cyperus rhizome; Xianghu
    D06696  Lindera root
    E00281  Agarwood
    D07154  Kaki calyx
    D09184  Areca peel; Betal palm peel
    D09151  Sweetflag rhizome
    D06695 *Termeric; Turmeric rhizome
  Sedative drugs
    D06799  Longgu; Fossilized mammal bones
    D06790  Oyster shell; Powdered oyster shell; Oyster shell
    D06690  Polygala root; Powdered polygala root; Polugala root
    D06734  Jujube seed
    D06731 *Gardenia fruit; Powdered gardenia fruit; Gerenia fruit
    E00253  Tritici semen; Wheat seed; Shobaku
    D06762  Uncaria hook
    D06738  Tribulus fruit
    D06765  Gastrodia tuber; Tianma
Drugs for blood
  Drugs for replenishing blood
    D06768 *Japanese angelica root; Powdered japanese angelica root; Japanese angelica root
    D06739 *Peony root; Powdered peony root; Peony root
    D06736  Rehmannia root
    D06914  Longan arillus; Longan; Ryuganniku
    E00252  Sesami semen; Sesame; Goma
    D06697  Polygonum root
    D06892 *Asini corii collas; Ass-hide glue; Donkey-hide glue; Akyo; Gelatin
    D06894 *Artemisiae folium; Gaiyo
    E00549 *Loess
  Drugs for removing blood stasis
    D06748 *Cnidium rhizome; Powdered cnidium rhizome; Cnidii rhizoma
    D06788  Moutan bark; Powdered moutan bark; Mudanpi
    D06769  Peach kernel; Powdered peach kernel; Peach kernel
    D06717 *Safflower; Safflower
    D06686  Corydalis tuber; Corydalis tuber
    D06722  Achyranthes root; Achyranthese root
    D06754  Sappan wood
    D06912 *Quercus cortex; Bokusoku
    E00343 *Boswellia gum substance
    D06913  Leonuri herba; Motherwort herb; Yakumoso
    D06695 *Termeric; Turmeric rhizome
    D06749  Nuphar rhizome; Nuphar rhizome
    D06767 *Benincasa seed
    D06692  Zedoary; Zedoaru
Drugs for dampness
  Diuretic drugs
    D06759  Alisma rhizome; Powdered alisma rhizome; Alisma rhizome
    D06763  Polyporus sclerotium; Powdered polyporus sclerotium; Chuling
    D06783  Poria sclerotium; Powdered poria sclerotium; Hoelen
    D06752 *Atractylodes lancea rhizome; Powdered atractylodes lancea rhizome; Atractylodis lancea rhizome
    D06780 *Atractylodes rhizome; Powdered atractylodes rhizome; Atractyloides rhizoma
    D06794  Akebia stem; Akebiae caulis
    D06785  Sinomenium stem; Fangji
    D06798  Coix seed; Coix extract; Powdered coix seed; Coicis semen
    D06895  Talcum crystallinum; Kadinum; Kasseki
    D05525  Plantago seed; Ispaghula; Plantago seed
    D06741  Plantago herb; Plantago herb
    D06682  Artemisia capillaris flower
    E00299  Rush
    E00254  Theae folium
  Drugs for resolving dampness
    D06743  Amomum seed; Powdered amomum seed; Amomum seed
    D09125  Patchouli
    D03404  Cardamon; Cardamom seed; Cardamon
    D06720 *Magnolia bark; Powdered magnolia bark; Magnolia bark
    D06764 *Citrus unshiu peel; Citrus unshiu peel
    D06752 *Atractylodes lancea rhizome; Powdered atractylodes lancea rhizome; Atractylodis lancea rhizome
    D06780 *Atractylodes rhizome; Powdered atractylodes rhizome; Atractyloides rhizoma
    D06813 *Dolichos seed
  Antirheumatic drugs
    D06909  Araliae cardatae rhizoma; Dokkatsu
    D09192  Chaenomeles fruit
    E00280  Large gentian root
    D06694 *Clematis root; Irei-sen
  Cough suppressants and expectorants
    D06703 *Platycodon root; Powdered platycodon root; Platycodon root
    D06720 *Magnolia bark; Powdered magnolia bark; Magnolia bark
    D06724  Schisandra fruit; Schisandra fruit
    D06778  Pinellia tuber; Pineliae tuber
    D06908  Arisaematis tuber; Arisaematis rhizoma; Jackinthepulpit tuber; Tennansho
    D09139  Myrobalan
    E00586 *Brassica hirta seed
    D06701  Trichosanthes root; Trichosanthes root
    D06896  Trichosanthis semen; Karonin
    D06774  Fritillaria bulb
    D06907  Bambusae caulis; Phyllostachysis caulis; Tikujyo
    D06905 *Peucedani radix; Hogfennel root; Zenko
    D06679  Gambir; Powdered gambir; Gamibir
    D06708  Apricot kernel; Kyounin
    D06753  Mulberry bark; Mulberry bark
    D09447  Perilla frutescens fruit
    D06781  Loquat leaf
    D09138  Aster root
    D06775 *Ophiopogon tuber; Ophiopogonis tuber
    D06911 *Lilii bulbus; Lily bulb; Byakugo
Drugs for pus discharge
  Drugs for pus discharge
    D06893  Pruni jamasakura cortex; Cherry bark; Japanese cherry bark; Ohi
    D06767  Benincasa seed
    D06703 *Platycodon root; Powdered platycodon root; Platycodon root
    D06706 *Immature orange; Kijitsu
    D06739 *Peony root; Powdered peony root; Peony root
    D06688 *Scutellaria root; Powdered scutellaria root; Scutellaria root
    D06748 *Cnidium rhizome; Powdered cnidium rhizome; Cnidii rhizoma
    D04674 *Forsythia fruit; Forsythia fruit
    D06742 *Houttuynia herb; Houttuynia harb
    D04365 *Glycyrrhiza; Licorice; Powdered glycyrrhiza; Glycyrrhiza
Drugs for expelling parasites
  Anthelmintic drugs
    D06792  Digenea
    E00317  Toosendan fruit; Szechwan chinaberry fruit
    D06782  Areca; Areca
Drugs for external use
  Drugs for external use
    D03314  Sesame oil
    E00295  Sichuan-pepper; Zanthoxylum schinifolium fruit
    D06679 *Gambir; Powdered gambir; Gamibir
    D06740 *Cnidium monnieri fruit
    D06912 *Quercus cortex; Bokusoku
    D09185 *Myrica
    D06695 *Termeric; Turmeric rhizome
    D06768 *Japanese angelica root; Powdered japanese angelica root; Japanese angelica root
    D04705 *Lithospermum root; Lithospermum root
    D06694 *Clematis root; Irei-sen
    D06710 *Sophora root; Powdered sophora root; Sophora root
    D04365 *Glycyrrhiza; Licorice; Powdered glycyrrhiza; Glycyrrhiza
    D06689 *Phellodendron bark; Powdered phellodendron bark; Phellodendron bark
    D00092 *Coptis rhizome; Powdered coptis rhizome; Coptis rhizome
    D06717 *Safflower; Safflower
    D06894 *Artemisiae folium; Gaiyo
    D05431 *Peppermint; Peppermint
    E00343 *Boswellia gum substance
    D06731 *Gardenia fruit; Powdered gardenia fruit; Gerenia fruit
    E00586 *Brassica hirta seed
    D06750  Toad venom
Other drugs
  Drugs for resuscitation
    D03091  Benzoin; Benzoin tincture; Anxixang
    E00278  Musk
    E00550  Dryobalanops aromatica resin
    D09151  Acorus gramineus rhizome
    E00503  Liquidambar orientalis balsam
    D06721  Oriental bezoar
  Hemostatic drugs
    D06786  Imperata rhizome; Imperatae rhizoma
